MNXR110806: trichloroethene,NADPH:oxygen oxidoreductase (RH-hydroxylating or -epoxidizing)

Reaction: trichloroethene (MNXM1198) + H(+) (MNXM1) + O2 (MNXM735438) + NADPH (MNXM738702) = trichloroepoxyethane (MNXM3722) + NADP(+) (MNXM5) + H2O (WATER)
Mass and charge balanced.
EC numbers: 1.14.13.25 (methane monooxygenase (soluble)); 1.14.14.-; 1.14.14.1 (unspecific monooxygenase)

The same reaction in each source database:
- KEGG R07098 (trichloroethene,NADPH:oxygen oxidoreductase (RH-hydroxylating or -epoxidizing)): Trichloroethene + NADPH + Oxygen + H+ <=> TCE epoxide + NADP+ + H2O
- ModelSEED rxn04901 (trichloroethene, NADPH:oxygen oxidoreductase (RH-hydroxylating or -epoxidizing); -epoxidizing); R07098; Trichloroethene, NADPH:oxygen oxidoreductase (RH-hydroxylating or): NADPH + O2 + H+ + TCE = H2O + NADP + TCE epoxide
- VMH HMR_7030: O2 + h + Nicotinamide adenine dinucleotide phosphate - reduced + Trichloroethene => Water + Nicotinamide adenine dinucleotide phosphate + Trichloroethylene epoxide
